Left side:
- (3S)-hydroxy-(7Z,10Z)-hexadecadienoyl-CoA [(3S,7Z,10Z)-3-hydroxyhexadecadienoyl-CoA(4−)]: CHEBI:233826; formula C37H58N7O18P3S, charge -4; SMILES CCCCC/C=C\C/C=C\CCC[C@H](O)CC(=O)SCCNC(=O)CCNC(=O)[C@H](O)C(C)(C)COP(=O)([O-])OP(=O)([O-])OC[C@H]1O[C@@H](n2cnc3c(N)ncnc32)[C@H](O)[C@@H]1OP(=O)([O-])[O-]
Right side:
- (2E,7Z,10Z)-hexadecatrienoyl-CoA [(2E,7Z,10Z)-hexadecatrienoyl-CoA(4−)]: CHEBI:233785; formula C37H56N7O17P3S, charge -4; SMILES CCCCC/C=C\C/C=C\CCC/C=C/C(=O)SCCNC(=O)CCNC(=O)[C@H](O)C(C)(C)COP(=O)([O-])OP(=O)([O-])OC[C@H]1O[C@@H](n2cnc3c(N)ncnc32)[C@H](O)[C@@H]1OP(=O)([O-])[O-]
- H2O [water]: CHEBI:15377; formula H2O, charge 0; SMILES O
Reaction SMILES (left to right): CCCCC/C=C\C/C=C\CCC[C@H](O)CC(=O)SCCNC(=O)CCNC(=O)[C@H](O)C(C)(C)COP(=O)([O-])OP(=O)([O-])OC[C@H]1O[C@@H](N2C=NC3=C2N=CN=C3N)[C@H](O)[C@@H]1OP(=O)([O-])[O-]>>CCCCC/C=C\C/C=C\CCC/C=C/C(=O)SCCNC(=O)CCNC(=O)[C@H](O)C(C)(C)COP(=O)([O-])OP(=O)([O-])OC[C@H]1O[C@@H](N2C=NC3=C2N=CN=C3N)[C@H](O)[C@@H]1OP(=O)([O-])[O-].[H]O[H]
Status: preliminary, chemically balanced.

Enzymes curated in Swiss-Prot (4 proteins, 4 organisms):
- Homo sapiens (Human): HADHA, Trifunctional enzyme subunit alpha, mitochondrial (P40939; physiological direction right-to-left; curator inference; PMID:1550553, PMID:38372965, PMID:8135828, PMID:8163672)
- Mus musculus (Mouse): Hadha, Trifunctional enzyme subunit alpha, mitochondrial (Q8BMS1; physiological direction right-to-left; by similarity)
- Rattus norvegicus (Rat): Hadha, Trifunctional enzyme subunit alpha, mitochondrial (Q64428; physiological direction right-to-left; by similarity)
- Sus scrofa (Pig): HADHA, Trifunctional enzyme subunit alpha, mitochondrial (Q29554; physiological direction right-to-left; by similarity)

Literature: PMID:26474213

These participants make up RHEA:84399: (3S)-hydroxy-(7Z,10Z)-hexadecadienoyl-CoA = (2E,7Z,10Z)-hexadecatrienoyl-CoA + H2O
Gene Ontology function: GO:0018812 3-hydroxyacyl-CoA dehydratase activity
Comment: Inferred from experimental evidence in parent RHEA:78915.
Specific form of: a long-chain (3S)-3-hydroxy fatty acyl-CoA = a long-chain (2E)-enoyl-CoA + H2O (RHEA:78915)
